RHEA:50392: 5a,11a-dehydrotetracycline reductase

Enzyme classification: EC 1.3.98.4, 5a,11a-dehydrotetracycline reductase
Equation: oxytetracycline + oxidized coenzyme F420-(gamma-L-Glu)(n) + H(+) = 5a,11a-dehydrooxytetracycline + reduced coenzyme F420-(gamma-L-Glu)(n)
Left side:
- oxytetracycline [oxytetracycline zwitterion]: CHEBI:133011; formula C22H24N2O9, charge 0; SMILES C[NH+](C)[C@@H]1C([O-])=C(C(N)=O)C(=O)[C@@]2(O)C(O)=C3C(=O)c4c(O)cccc4[C@@](C)(O)[C@H]3[C@H](O)[C@@H]12
- oxidized coenzyme F420-(gamma-L-Glu)(n): POLYMER:12939; formula C19H19N3O12P(C5H6NO3)n, charge (-3)(-1)n; polymer of CHEBI:133980
- H(+) [hydron]: CHEBI:15378; formula H, charge 1; SMILES [H+]
Right side:
- 5a,11a-dehydrooxytetracycline [5a,11a-dehydrooxytetracycline zwitterion]: CHEBI:133012; formula C22H22N2O9, charge 0; SMILES C[NH+](C)[C@@H]1C([O-])=C(C(N)=O)C(=O)[C@@]2(O)C(=O)C3=C([C@H](O)[C@@H]12)[C@](C)(O)c1cccc(O)c1C3=O
- reduced coenzyme F420-(gamma-L-Glu)(n): POLYMER:14378; formula C19H22N3O12P(C5H6NO3)n, charge (-2)(-1)n; polymer of CHEBI:139511
Status: approved, chemically balanced.
Cross-references: MetaCyc RXN-17975; KEGG R09192

Enzymes curated in Swiss-Prot (1 proteins, 1 organisms):
- Streptomyces rimosus subsp. rimosus (strain ATCC 10970 / DSM 40260 / JCM 4667 / NRRL 2234): oxyR, 5a,11a-dehydrotetracycline/5a,11a-dehydrooxytetracycline reductase (L8EYU3; experimental; PMID:23621493)

Literature: PMID:23621493
